Ccr7: innate immunity interactions
Curated in InnateDB. Organism: Mus musculus.

Ccr7 interacts with Foxo1 (physical association; Ccr7 dna). chromatin immunoprecipitation assay, effector T cell, spleen, PMID 23932570
Irf4 interacts with Ccr7 (physical association; Ccr7 dna). chromatin immunoprecipitation assay, CD8-positive, alpha-beta T cell, spleen, PMID 24056747; chromatin immunoprecipitation assay, dendritic cell, bone marrow-derived dendritic cell, PMID 24362890